Pathway figure: Generation of ceramide and FTY720-P
Paper: Regulation of PP2A by Sphingolipid Metabolism and Signaling. Joshua Oaks, et al. Front Oncol. 2014;4:388. PMC4295541, F2
Possible Homo sapiens genes, matched automatically to the figure's text: CERS6, CERS2, CERS3, CERS1, CERS4, CERS5, DES

Caption: Generation of ceramide and FTY720-P. Ceramide can be generated through de novo synthesis originating with palmitoyl-CoA and serine, though the hydrolysis of sphingomyelin or through the “salvage pathway” via the acetylation of sphingosine. FTY720, a sphingosine (myriocin) analog, is phosphorylated by SphK (mainly by Sphk2 in the nucleus).
